MNXR171776: reaction in the MetaNetX namespace

Reaction: 2 Fe(II)-[cytochrome c] + acetaldehyde = 2 Fe(III)-[cytochrome c] + ethanol
Not balanced or not checked.

The same reaction in each source database:
- Rhea 62200: ethanol + 2 Fe(III)-[cytochrome c] = acetaldehyde + 2 Fe(II)-[cytochrome c] + 2 H(+)
